Organism: Streptococcus pyogenes serotype M12 (strain MGAS2096)

Sub-pathway: D-fructose 6-phosphate from N-acetylneuraminate
Step 3 of 5: N-acetylmannosamine-6-phosphate 2-epimerase, gene nanE (MGAS2096_Spy0229), UniProt Q1JDM7, EC 5.1.3.9
  an N-acyl-D-mannosamine 6-phosphate => an N-acyl-D-glucosamine 6-phosphate [RHEA:23932]
  aldehydo-N-acetyl-D-mannosamine 6-phosphate => N-acetyl-D-glucosamine 6-phosphate [RHEA:25257]
  Evidence for the pathway: by sequence model

Pathway: N-acetylneuraminate degradation (amino-sugar metabolism) in Streptococcus pyogenes serotype M12 (strain MGAS2096).
